fabHA (Beta-ketoacyl-[acyl-carrier-protein] synthase III 1, O34746), Bacillus subtilis subsp. subtilis str. 168
============================================================

Lipid metabolism enzyme curated in SwissLipids (SLP:000000824). Curated reactions: 10.

1. acetyl-CoA + malonyl-[ACP] + H+ => CO2 + CoA + 3-oxobutanoyl-[ACP] (RHEA:12081)
2. propionyl-CoA + H+ + malonyl-[ACP] => CO2 + 3-oxopentanoyl-[ACP] + CoA (RHEA:42245)
3. malonyl-[ACP] + H+ + butanoyl-CoA => 3-oxohexanoyl-[ACP] + CO2 + CoA (RHEA:42249)
4. malonyl-[ACP] + H+ + pentanoyl-CoA => 3-oxoheptanoyl-[ACP] + CO2 + CoA (RHEA:42253)
5. H+ + malonyl-[ACP] + hexanoyl-CoA => CoA + 3-oxooctanoyl-[ACP] + CO2 (RHEA:42257)
6. H+ + malonyl-[ACP] + heptanoyl-CoA => CO2 + 3-oxononanoyl-[ACP] + CoA (RHEA:42261)
7. octanoyl-CoA + malonyl-[ACP] + H+ => 3-oxodecanoyl-[ACP] + CO2 + CoA (RHEA:42265)
8. isobutanoyl-CoA + H+ + malonyl-[ACP] => CoA + 3-oxo-4-methylpentanoyl-[ACP] + CO2 (RHEA:42269)
9. 3-methylbutanoyl-CoA + H+ + malonyl-[ACP] => 3-oxo-5-methylhexanoyl-[ACP] + CO2 + CoA (RHEA:42273)
10. 2-methylbutanoyl-CoA + H+ + malonyl-[ACP] => CoA + CO2 + 3-oxo-4-methylhexanoyl-[ACP] (RHEA:42277)